Relations of Homo sapiens LHFPL1 in Comparative Toxicogenomics Database, through Pathway Commons
Gene-to-gene relations here were derived automatically, often by joining two papers through a shared chemical. They need not mean that one gene acts on the other.

LHFPL1 is affected by CGP 52608 [PMID 28238834]; aflatoxin B1 [PMID 27153756]; benzo[a]pyrene [PMID 22316170, 27901495]; bis(2-ethylhexyl) phthalate [PMID 31163220]; bisphenol A [PMID 31601247]; silicon dioxide [PMID 25895662]; trichostatin A [PMID 24935251]; valproic acid [PMID 24383497].
LHFPL1 is in a complex with RORA.